Pathway: glycerophospholipid metabolism
Organism: Escherichia coli O157:H7

Class: Membrane lipid metabolism

Member: Glycerol-3-phosphate dehydrogenase [NAD(P)+], gene gpsA (Z5035), UniProt P0A6S9, EC 1.1.1.94
  dihydroxyacetone phosphate + NADH + H(+) => sn-glycerol 3-phosphate + NAD(+) [RHEA:11092]
  dihydroxyacetone phosphate + NADPH + H(+) => sn-glycerol 3-phosphate + NADP(+) [RHEA:11096]
  Location: Cytoplasm
  Function: Catalyzes the reduction of the glycolytic intermediate dihydroxyacetone phosphate (DHAP) to sn-glycerol 3-phosphate (G3P), the key precursor for phospholipid synthesis.
  Evidence for the pathway: by sequence model
